aflatoxin B1 exo-8,9-epoxide (Homo sapiens): relations recorded in Comparative Toxicogenomics Database

aflatoxin B1 exo-8,9-epoxide is produced from aflatoxin B1 [PMID 8975785, 15454734, 15579107, 16385575].